EP300-RUNX2 complex
Homo sapiens, CORUM

NADH levels determine the expression of bone formation and development of related genes through affecting the dissociation or binding of CTBP2 to the EP300-RUNX2 complex.

Functions: regulation of DNA-templated transcription; regulation of ossification
Cell line: HOB-1 cells.
Purification: anti tag coimmunoprecipitation
Reference: PMID 30585266

Subunits (2):
- RUNX2 (RUNX family transcription factor 2): Runt-related transcription factor 2
- EP300 (EP300 lysine acetyltransferase): Histone acetyltransferase p300
